Causal activity model. Organism: Mus musculus.

1. activity of Adgrf5
   is causally upstream of or within glucose homeostasis

2. activity of Adgrf5
   is causally upstream of or within step 3 (somatostatin secretion)

3. somatostatin secretion
   occurs in: pancreatic D cell

4. activity of Adgrf5
   is causally upstream of or within type B pancreatic cell differentiation

5. activity of Adgrf5
   is causally upstream of or within type B pancreatic cell proliferation

6. activity of Adgrf5
   is causally upstream of or within step 7 (insulin metabolic process)

7. insulin metabolic process
   occurs in: pancreas

Gene products: Adgrf5

Model: Adgrf5 mouse PMID:38228886